Text mining of the figure suggests these Homo sapiens genes: BMP6, TFR2, HJV, HFE, JAK1, JAK2, SMAD5, SMAD1, STAT3

Caption: Regulation of hepcidin expression by iron and inflammation. Increasing saturation of TF, and subsequent binding to TFR1, causes HFE to be released from a complex with TFR1. HFE is postulated to interact with TFR2 and HJV, a BMP co-receptor, to stimulate SMAD1/5/8 phosphorylation, dimerization with SMAD4, and elevation of hepcidin transcription. The ligand BMP6 is thought to play a key role in this process. HFE also interacts with ALK3, a type I BMP receptor, and stabilizes it on the cell membrane. During periods of inflammation or infection, the cytokine IL-6 is produced, activating the STAT3 signaling pathway to promote transcription of hepcidin through a gp130-, JAK1/2-mediated pathway. Both the phosphorylated SMAD1/5/8-SMAD4 heterodimer and the STAT3 transcription factors have known binding sites in the hepcidin promoter, and the two pathways are believed to work together in hepcidin regulation. Other inflammation-mediated stimulatory signals may act to positively stimulate hepcidin expression.
Paper: Regulation of Iron Metabolism by Hepcidin under Conditions of Inflammation. Paul J. Schmidt. J Biol Chem. 2015 Jul 31;290(31):18975-18983. PMC4521019, F2
Pathway figure: Regulation of hepcidin expression by iron and inflammation
